Regulated entity: PDYN
Type: protein
Organism: Homo sapiens
Identifier: P01213
Protein name: Proenkephalin-B

Curated causal relations that act on it:
IRF2BPL (Probable E3 ubiquitin-protein ligase IRF2BPL) represses the expression of PDYN by transcriptional regulation.
  Evidence (PMID 17627301; Homo sapiens, neuron): EAP1 encoded a nuclear protein expressed in neurons involved in the inhibitory and facilitatory control of reproduction. EAP1 transactivated genes required for reproductive function, such as GNRH1, and repressed inhibitory genes, such as preproenkephalin. It contained a RING finger domain of the C3HC4 subclass required for this dual transcriptional activity.These results suggest that EAP1 is a transcriptional regulator that, acting within the neuroendocrine brain, contributes to controlling female reproductive function.

KCNIP3 (Calsenilin) represses the expression of PDYN by transcriptional regulation (indirect).
  Evidence (PMID 12667101; Homo sapiens): As a transcriptional repressor, DREAM may control the expression of the endogenous opioid gene prodynorphin amongst others, and itself is exquisitely regulated by second messenger molecules, protein kinases and other transcription factors.